A pathway in Homo sapiens.

Steps of the pathway:
- JAK -> STAT
- STAT -> STAT1
- STAT -> STAT3
- STAT -> STAT6
- STAT1 <-> PARP14 (dashed line)
- STAT1 -> 2xSTAT1 complex
- 2xSTAT1 complex -> 2xSTAT1 complex
- STAT3 -> 2xSTAT3 complex
- 2xSTAT3 complex -> 2xSTAT3 complex
- STAT6 -> 2xSTAT6 complex
- 2xSTAT6 complex -> 2xSTAT6 complex
- PARP11 -> RBX1:SKP1:CUL1:BTRC complex
- RBX1:SKP1:CUL1:BTRC complex -> STAT
- Hemagglutinin:PARP1 complex -> RBX1:SKP1:CUL1:BTRC complex
- PARP14 -> STAT6
- PARP14 [nucleus] -> 2xSTAT3 complex
- DTX3L:PARP9 complex -> 2xSTAT1 complex
- PARP1 [nucleus] -> 2xSTAT6 complex
- PARP14 [nucleus] -> (HDAC2, HDAC3)
- (HDAC2, HDAC3) -> 2xSTAT6 complex
- PARP1 [nucleus] -> 2xSTAT3 complex

Gene products (14): STAT1, STAT3, STAT6, HDAC2, DTX3L, HDAC3, RBX1, SKP1, CUL1, BTRC, PARP14, PARP1, PARP11, PARP9

This is the pathway: JAK/STAT signaling and ARTD family members
Organism: Homo sapiens. WikiPathways WP5528.
Classified as: diffuse large B-cell lymphoma; lung cancer; Jak-Stat signaling pathway; colon cancer; macrophage; ovarian cancer; splenocyte

Both PARP9 (ARTD9) and PARP14 are highly expressed and undergo increased ADP-ribosylation in IFNγ-stimulated THP-1 cells. Notably, PARP9 and PARP14 have opposing roles in macrophages, with PARP9 promoting anti-inflammatory effects and PARP14 enhancing proinflammatory responses, thus regulating macrophage activation. Additionally, the expression of PARP9 is controlled by the IFNγ-JAK2/STAT1-IRF1 signaling pathway, which is essential for the survival of cancer cells in diffuse large B-cell lymphoma (DLBCL) with an active host inflammatory response.

*Positive regulation*
In macrophages, the phosphorylation of STAT6 induced by IL-4 and the subsequent activation of anti-inflammatory genes depend on the activation of PARP14, which likely involves PARP14-mediated ADP-ribosylation of STAT6. The role of PARP14 in the ADP-ribosylation of STAT6 for gene activation presents a potential therapeutic target to mitigate the progression of allergic airway diseases.

PARP1 positively influences STAT6-dependent transcriptional activation. Reduced PARP1 levels lead to decreased STAT6 protein stability, resulting in lowered IL-5 expression in murine splenocytes. Moreover, excessive activation of PARP1, causing NAD+ depletion, is believed to contribute to the development of various cardiovascular diseases, such as atherosclerosis and cardiac hypertrophy.

In a phenylephrine-induced cardiac hypertrophy model, PARP1 and its enzymatic activity help retain phosphorylated STAT3 in the nucleus, extending its transcriptional activity independent of JAK2, which contributes to the hypertrophy phenotype.

PARP9, in association with its binding partner DTX3L, is involved in STAT1-mediated interferon signaling. The PARP9/DTX3L complex is a key factor regulating STAT1 transcriptional activity and enhances the host defense response following viral infection. In DLBCL, PARP9 stimulates the phosphorylation of both STAT1 isoforms, particularly promoting the nuclear accumulation of the transcriptionally repressive STAT1β isoform. PARP9, together with STAT1β, inhibits the expression of the tumor suppressor IRF1, while enhancing the expression of proto-oncogenes such as IRF2 and BCL6. In this context, PARP9 suppresses the anti-proliferative and pro-apoptotic IFNγ-STAT1-IRF1-p53 pathway, thereby promoting cell proliferation and survival in DLBCL.

*Negative regulation*

Viral infection triggers the expression of PARP11 (ARTD11), which mono-ADP-ribosylates the E3 ubiquitin ligase β-TrCP. This modification leads to the ubiquitination and degradation of IFNAR1, ultimately suppressing the IFN antiviral signaling pathway.

In response to influenza A viral infection, PARP1 transiently co-localizes with HA in the cytoplasm, mediating the degradation of IFNAR1 in an ADP-ribosylation-dependent manner.

In ovarian, lung, and colon cancer cell lines, PARP1 downregulates PD-L1 expression by ADP-ribosylating STAT3, which decreases its phosphorylation. This contrasts with the positive regulation of STAT3 described earlier, highlighting the context-dependent regulation of STAT3 by PARP1.

Linked pathways: NF-kB; JAK/STAT; Wnt/Beta-catenin; MAPK; AKT
Diagram labels: ARTD family members and signaling pathways; SCF-bTrCP
Notes on components:
- Hemagglutinin: "HA" originally
References:
- Boehi F et al. (2021) Interplay between ADP-ribosyltransferases and essential cell signaling pathways controls cellular responses. Cell Discov. PMID 34725336